(-)-germacrene D synthase
EC 4.2.3.75
Class: Lyases > Carbon-oxygen lyases > Acting on phosphates
Systematic name: (2E,6E)-farnesyl-diphosphate diphosphate-lyase [(-)-germacrene-D-forming]

## Reaction
  (2E,6E)-farnesyl diphosphate = (-)-germacrene D + diphosphate

## Reactions in KEGG
  trans,trans-Farnesyl diphosphate <=> (-)-Germacrene D + Diphosphate (R07648)

## Substrates
  (2E,6E)-farnesyl diphosphate

## Products
  (-)-germacrene D; diphosphate

## Pathways
  Sesquiterpenoid and triterpenoid biosynthesis (map00909)

## Comment
  In Solidago canadensis the biosynthesis results in the pro-R hydrogen at C-1 of the farnesy diphosphate ending up at C-11 of the (-)-germacrene D [1]. With Streptomyces coelicolor the pro-S hydrogen at C-1 ends up at C-11 of the (-)-germacrene D [2].

## Orthologs
  germacradienol/geosmin synthase (cyc2, K10187)
  (-)-germacrene D synthase (GERD, K15803)

## History
  EC 4.2.3.75 created 2011

## References
  Schmidt CO et al. Mechanisms of the biosynthesis of sesquiterpene enantiomers (+)- and (-)-germacrene D in Solidago canadensis. Chirality 11:353-362 (1999)
  He X and Cane DE. Mechanism and stereochemistry of the germacradienol/germacrene D synthase of Streptomyces coelicolor A3(2). J Am Chem Soc 126:2678-9 (2004) PMID:14995166
  Lucker J et al. Vitis vinifera terpenoid cyclases: functional identification of two sesquiterpene synthase cDNAs encoding (+)-valencene synthase and (-)-germacrene D synthase and expression of mono- and sesquiterpene synthases in grapevine flowers and berries. Phytochemistry 65:2649-59 (2004) PMID:15464152
  Prosser I et al. Enantiospecific (+)- and (-)-germacrene D synthases, cloned from goldenrod, reveal a functionally active variant of the universal isoprenoid-biosynthesis aspartate-rich motif. Arch Biochem Biophys 432:136-44 (2004) PMID:15542052
